Caption: Metabolic pathway of CCl4-induced liver fibrosis and the anti-fibrotic effects of JGG. Content change tendencies are expressed according to the color: red, significant increases (p < 0.05); green, significant decreases: (p < 0.05); black, no significant changes (p > 0.05). The model group compared to the control group; the JGG group compared to the model group.
Paper: Metabolic Profile Changes of CCl4-Liver Fibrosis and Inhibitory Effects of Jiaqi Ganxian Granule. Ge Wang, et al. Molecules. 2016 Jun;21(6):698. PMC6273034, F8
Pathway figure: Metabolic pathway of CCl4-induced liver fibrosis and the anti-fibrotic effects of JGG
